A compound

Properties:
Formula: C21H26N2O3
Exact mass: 354.1943
Mol weight: 354.44

Reactions:
this compound + NADP+ <=> 1,2-Dihydrovomilenine + NADPH + H+ (R05879, EC 1.3.1.73)
this compound + H2O <=> Norajmaline + Acetate (R05880, EC 3.1.1.80)
this compound + S-Adenosyl-L-methionine <=> 17-O-Acetylajmaline + S-Adenosyl-L-homocysteine (R12138)

Pathways:
Indole alkaloid biosynthesis (map00901)
Metabolic pathways (map01100)
Biosynthesis of secondary metabolites (map01110)

Modules:
Ajmaline biosynthesis, geissoschizine => ajmaline (M00979)

Classification:
Phytochemical compounds > Alkaloids > Alkaloids derived from tryptophan and anthranilic acid > Indole alkaloids

The compound described above: 17-O-Acetylnorajmaline
KEGG compound C11809

Cross-references:
PubChem: 13973
ChEBI: 17384
J-GLOBAL: J2.777.550K
